MNXR166947: reaction in the MetaNetX namespace

Reaction: a 1-acyl-sn-glycero-3-phosphocholine (MNXM1108002) + a cholesterol ester (MNXM1108465) = a 1,2-diacyl-sn-glycero-3-phosphocholine (MNXM1364390) + cholesterol (MNXM726122)
Not balanced or not checked.
Compounds:
- a 1-acyl-sn-glycero-3-phosphocholine (MNXM1108002; chebi:58168), C9H19NO7P*, charge 0, SMILES [*]C(=O)OC[C@@H](O)COP(=O)([O-])OCC[N+](C)(C)C
- a cholesterol ester (MNXM1108465; chebi:17002), C28H45O2*, charge 0, SMILES [*]C(=O)O[C@H]1CC[C@@]2(C)C(=CC[C@H]3[C@@H]4CC[C@H]([C@H](C)CCCC(C)C)[C@@]4(C)CC[C@@H]32)C1
- a 1,2-diacyl-sn-glycero-3-phosphocholine (MNXM1364390; chebi:57643), C10H18NO8P*2, charge 0, SMILES [*]C(=O)OC[C@H](COP(=O)([O-])OCC[N+](C)(C)C)OC([*])=O
- cholesterol (MNXM726122; chebi:16113), C27H46O, charge 0, SMILES CC(C)CCC[C@@H](C)[C@H]1CC[C@H]2[C@@H]3CC=C4C[C@@H](O)CC[C@]4(C)[C@H]3CC[C@]12C

The same reaction in each source database:
- Rhea 34087: cholesterol + a 1,2-diacyl-sn-glycero-3-phosphocholine = a cholesterol ester + a 1-acyl-sn-glycero-3-phosphocholine
